Stress Response (pathway)

ModelSEED model template for archaea, version 6. Each reaction is followed by the functional roles that bring it into a model.

H2O + NG,NG-Dimethyl-L-arginine => Citrulline + (CH3)2NH (rxn01819; conditional)
  requires: NG,NG-dimethylarginine dimethylaminohydrolase 1 (EC 3.5.3.18)
H2O + D-O-Phosphoserine => Phosphate + D-Serine (rxn02046; conditional)
  requires: Phosphoserine phosphatase rsbX (EC 3.1.3.3)
NADH + 2 O2 + 2 NO => NAD + H+ + 2 Nitrate (rxn03990; conditional)
  requires: Flavohemoprotein (Hemoglobin-like protein) (Flavohemoglobin) (Nitric oxide dioxygenase) (EC 1.14.12.17) OR Flavohemoglobin / Nitric oxide dioxygenase (EC 1.14.12.17) OR nitric oxide dioxygenase (EC 1.14.12.17)
NADPH + 2 O2 + 2 NO => NADP + H+ + 2 Nitrate (rxn03991; conditional)
  requires: Flavohemoprotein (Hemoglobin-like protein) (Flavohemoglobin) (Nitric oxide dioxygenase) (EC 1.14.12.17) OR Flavohemoglobin / Nitric oxide dioxygenase (EC 1.14.12.17) OR nitric oxide dioxygenase (EC 1.14.12.17)
H2O + 1-dodecanoyl-sn-glycerol 3-phosphate <=> H+ + Glycerol-3-phosphate + ddca (rxn08796; conditional)
  requires: Lysophospholipase (EC 3.1.1.5) OR Lysophospholipase L2 (EC 3.1.1.5)
H2O + 1-tetradecanoyl-sn-glycerol 3-phosphate <=> H+ + Glycerol-3-phosphate + Myristic acid (rxn08797; conditional)
  requires: Lysophospholipase (EC 3.1.1.5) OR Lysophospholipase L2 (EC 3.1.1.5)
H2O + 1-tetradec-7-enoyl-sn-glycerol 3-phosphate => 2 H+ + Glycerol-3-phosphate + tetradecenoate (rxn08798; conditional)
  requires: Lysophospholipase (EC 3.1.1.5) OR Lysophospholipase L2 (EC 3.1.1.5)
H2O + 1-hexadecanoyl-sn-glycerol 3-phosphate <=> 2 H+ + Glycerol-3-phosphate + Palmitate (rxn08799; conditional)
  requires: Lysophospholipase (EC 3.1.1.5) OR Lysophospholipase L2 (EC 3.1.1.5)
H2O + 1-hexadec-9-enoyl-sn-glycerol 3-phosphate <=> 2 H+ + Glycerol-3-phosphate + hexadecenoate (rxn08800; conditional)
  requires: Lysophospholipase (EC 3.1.1.5) OR Lysophospholipase L2 (EC 3.1.1.5)
H2O + 1-octadecanoyl-sn-glycerol 3-phosphate <=> H+ + Glycerol-3-phosphate + ocdca (rxn08801; conditional)
  requires: Lysophospholipase (EC 3.1.1.5) OR Lysophospholipase L2 (EC 3.1.1.5)
H2O + 1-octadec-11-enoyl-sn-glycerol 3-phosphate <=> 2 H+ + Glycerol-3-phosphate + octadecenoate (rxn08802; conditional)
  requires: Lysophospholipase (EC 3.1.1.5) OR Lysophospholipase L2 (EC 3.1.1.5)
H2O + 1-Acyl-sn-glycero-3-phosphoethanolamine dodecanoyl <=> H+ + Glycerophosphoethanolamine + ddca (rxn08803; conditional)
  requires: Lysophospholipase (EC 3.1.1.5) OR Lysophospholipase L2 (EC 3.1.1.5)
H2O + 1-Acyl-sn-glycero-3-phosphoethanolamine tetradecanoyl <=> H+ + Glycerophosphoethanolamine + Myristic acid (rxn08804; conditional)
  requires: Lysophospholipase (EC 3.1.1.5) OR Lysophospholipase L2 (EC 3.1.1.5)
H2O + 1-Acyl-sn-glycero-3-phosphoethanolamine tetradec-7-enoyl <=> H+ + Glycerophosphoethanolamine + tetradecenoate (rxn08805; conditional)
  requires: Lysophospholipase (EC 3.1.1.5) OR Lysophospholipase L2 (EC 3.1.1.5)
H2O + 1-Acyl-sn-glycero-3-phosphoethanolamine hexadecanoyl <=> H+ + Palmitate + Glycerophosphoethanolamine (rxn08806; conditional)
  requires: Lysophospholipase (EC 3.1.1.5) OR Lysophospholipase L2 (EC 3.1.1.5)
H2O + 1-Acyl-sn-glycero-3-phosphoethanolamine hexadec-9-enoyl <=> H+ + Glycerophosphoethanolamine + hexadecenoate (rxn08807; conditional)
  requires: Lysophospholipase (EC 3.1.1.5) OR Lysophospholipase L2 (EC 3.1.1.5)
H2O + H+ + L-2-Lysophosphatidylethanolamine => Glycerophosphoethanolamine + ocdca (rxn08808; conditional)
  requires: Lysophospholipase (EC 3.1.1.5) OR Lysophospholipase L2 (EC 3.1.1.5)
H2O + L-2-Lysophosphatidylethanolamine <=> H+ + Glycerophosphoethanolamine + octadecenoate (rxn08809; conditional)
  requires: Lysophospholipase (EC 3.1.1.5) OR Lysophospholipase L2 (EC 3.1.1.5)
H2O + 1-Acyl-sn-glycero-3-phosphoglycerol dodecanoyl <=> H+ + ddca + Glycerophosphoglycerol (rxn08810; conditional)
  requires: Lysophospholipase (EC 3.1.1.5) OR Lysophospholipase L2 (EC 3.1.1.5)
H2O + 1-Acyl-sn-glycero-3-phosphoglycerol tetradecanoyl <=> H+ + Glycerophosphoglycerol + Myristic acid (rxn08811; conditional)
  requires: Lysophospholipase (EC 3.1.1.5) OR Lysophospholipase L2 (EC 3.1.1.5)
H2O + 1-Acyl-sn-glycero-3-phosphoglycerol tetradec-7-enoyl <=> H+ + Glycerophosphoglycerol + tetradecenoate (rxn08812; conditional)
  requires: Lysophospholipase (EC 3.1.1.5) OR Lysophospholipase L2 (EC 3.1.1.5)
H2O + 1-Acyl-sn-glycero-3-phosphoglycerol hexadecanoyl <=> H+ + Palmitate + Glycerophosphoglycerol (rxn08813; conditional)
  requires: Lysophospholipase (EC 3.1.1.5) OR Lysophospholipase L2 (EC 3.1.1.5)
H2O + 1-Acyl-sn-glycero-3-phosphoglycerol hexadec-9-enoyl <=> H+ + Glycerophosphoglycerol + hexadecenoate (rxn08814; conditional)
  requires: Lysophospholipase (EC 3.1.1.5) OR Lysophospholipase L2 (EC 3.1.1.5)
H2O + 1-Acyl-sn-glycero-3-phosphoglycerol octadecanoyl <=> H+ + ocdca + Glycerophosphoglycerol (rxn08815; conditional)
  requires: Lysophospholipase (EC 3.1.1.5) OR Lysophospholipase L2 (EC 3.1.1.5)
H2O + 1-Acyl-sn-glycero-3-phosphoglycerol octadec-11-enoyl <=> H+ + Glycerophosphoglycerol + octadecenoate (rxn08816; conditional)
  requires: Lysophospholipase (EC 3.1.1.5) OR Lysophospholipase L2 (EC 3.1.1.5)
H2O + 2-dodecanoyl-sn-glycerol 3-phosphate <=> 2 H+ + Glycerol-3-phosphate + ddca (rxn08817; conditional)
  requires: Lysophospholipase (EC 3.1.1.5) OR Lysophospholipase L2 (EC 3.1.1.5)
H2O + 2-tetradecanoyl-sn-glycerol 3-phosphate <=> 2 H+ + Glycerol-3-phosphate + Myristic acid (rxn08818; conditional)
  requires: Lysophospholipase (EC 3.1.1.5) OR Lysophospholipase L2 (EC 3.1.1.5)
H2O + 2-tetradec-7-enoyl-sn-glycerol 3-phosphate => 2 H+ + Glycerol-3-phosphate + tetradecenoate (rxn08819; conditional)
  requires: Lysophospholipase (EC 3.1.1.5) OR Lysophospholipase L2 (EC 3.1.1.5)
H2O + 2-hexadecanoyl-sn-glycerol 3-phosphate <=> 2 H+ + Glycerol-3-phosphate + Palmitate (rxn08820; conditional)
  requires: Lysophospholipase (EC 3.1.1.5) OR Lysophospholipase L2 (EC 3.1.1.5)
H2O + 2-hexadec-9-enoyl-sn-glycerol 3-phosphate <=> 2 H+ + Glycerol-3-phosphate + hexadecenoate (rxn08821; conditional)
  requires: Lysophospholipase (EC 3.1.1.5) OR Lysophospholipase L2 (EC 3.1.1.5)
H2O + 2-octadecanoyl-sn-glycerol 3-phosphate <=> 2 H+ + Glycerol-3-phosphate + ocdca (rxn08822; conditional)
  requires: Lysophospholipase (EC 3.1.1.5) OR Lysophospholipase L2 (EC 3.1.1.5)
H2O + 2-octadec-11-enoyl-sn-glycerol 3-phosphate <=> 2 H+ + Glycerol-3-phosphate + octadecenoate (rxn08823; conditional)
  requires: Lysophospholipase (EC 3.1.1.5) OR Lysophospholipase L2 (EC 3.1.1.5)
H2O + 2-Acyl-sn-glycero-3-phosphoethanolamine dodecanoyl <=> H+ + Glycerophosphoethanolamine + ddca (rxn08838; conditional)
  requires: Lysophospholipase (EC 3.1.1.5) OR Lysophospholipase L2 (EC 3.1.1.5)
H2O + 2-Acyl-sn-glycero-3-phosphoethanolamine tetradecanoyl <=> H+ + Glycerophosphoethanolamine + Myristic acid (rxn08839; conditional)
  requires: Lysophospholipase (EC 3.1.1.5) OR Lysophospholipase L2 (EC 3.1.1.5)
H2O + 2-Acyl-sn-glycero-3-phosphoethanolamine tetradec-7-enoyl => H+ + Glycerophosphoethanolamine + tetradecenoate (rxn08840; conditional)
  requires: Lysophospholipase (EC 3.1.1.5) OR Lysophospholipase L2 (EC 3.1.1.5)
H2O + 2-Acyl-sn-glycero-3-phosphoethanolamine (n-C16:0) <=> H+ + Palmitate + Glycerophosphoethanolamine (rxn08841; conditional)
  requires: Lysophospholipase (EC 3.1.1.5) OR Lysophospholipase L2 (EC 3.1.1.5)
H2O + 2-Acyl-sn-glycero-3-phosphoethanolamine hexadec-9-enoyl <=> H+ + Glycerophosphoethanolamine + hexadecenoate (rxn08842; conditional)
  requires: Lysophospholipase (EC 3.1.1.5) OR Lysophospholipase L2 (EC 3.1.1.5)
H2O + 2-Acyl-sn-glycero-3-phosphoethanolamine (n-C18:0) <=> H+ + Glycerophosphoethanolamine + ocdca (rxn08843; conditional)
  requires: Lysophospholipase (EC 3.1.1.5) OR Lysophospholipase L2 (EC 3.1.1.5)
H2O + 2-Acyl-sn-glycero-3-phosphoethanolamine octadec-11-enoyl <=> H+ + Glycerophosphoethanolamine + octadecenoate (rxn08844; conditional)
  requires: Lysophospholipase (EC 3.1.1.5) OR Lysophospholipase L2 (EC 3.1.1.5)
H2O + 2-Acyl-sn-glycero-3-phosphoglycerol dodecanoyl <=> H+ + ddca + Glycerophosphoglycerol (rxn08845; conditional)
  requires: Lysophospholipase (EC 3.1.1.5) OR Lysophospholipase L2 (EC 3.1.1.5)
H2O + 2-Acyl-sn-glycero-3-phosphoglycerol tetradecanoyl <=> H+ + Glycerophosphoglycerol + Myristic acid (rxn08846; conditional)
  requires: Lysophospholipase (EC 3.1.1.5) OR Lysophospholipase L2 (EC 3.1.1.5)
H2O + 2-Acyl-sn-glycero-3-phosphoglycerol tetradec-7-enoyl => H+ + Glycerophosphoglycerol + tetradecenoate (rxn08847; conditional)
  requires: Lysophospholipase (EC 3.1.1.5) OR Lysophospholipase L2 (EC 3.1.1.5)
H2O + 2-Acyl-sn-glycero-3-phosphoglycerol hexadecanoyl <=> H+ + Palmitate + Glycerophosphoglycerol (rxn08848; conditional)
  requires: Lysophospholipase (EC 3.1.1.5) OR Lysophospholipase L2 (EC 3.1.1.5)
H2O + 2-Acyl-sn-glycero-3-phosphoglycerol hexadec-9-enoyl <=> H+ + Glycerophosphoglycerol + hexadecenoate (rxn08849; conditional)
  requires: Lysophospholipase (EC 3.1.1.5) OR Lysophospholipase L2 (EC 3.1.1.5)
H2O + 2-Acyl-sn-glycero-3-phosphoglycerol octadecanoyl <=> H+ + ocdca + Glycerophosphoglycerol (rxn08850; conditional)
  requires: Lysophospholipase (EC 3.1.1.5) OR Lysophospholipase L2 (EC 3.1.1.5)
H2O + 2-Acyl-sn-glycero-3-phosphoglycerol octadec-11-enoyl <=> H+ + Glycerophosphoglycerol + octadecenoate (rxn08851; conditional)
  requires: Lysophospholipase (EC 3.1.1.5) OR Lysophospholipase L2 (EC 3.1.1.5)
H2O [cytosol] + ATP [cytosol] + Heme [extracellular] => ADP [cytosol] + Phosphate [cytosol] + Heme [cytosol] + H+ [cytosol] (rxn05148; conditional)
  requires: (Heme ABC type transporter HtsABC, permease protein HtsC AND Heme ABC type transporter HtsABC, heme-binding protein AND Heme ABC type transporter HtsABC, permease protein HtsB) OR (ABC transporter involved in cytochrome c biogenesis, ATPase component CcmA AND Cytochrome c-type biogenesis protein CcmD, interacts with CcmCE AND ABC transporter involved in cytochrome c biogenesis, CcmB subunit) OR Predicted transporter accosiated with cytochrome c biogenesis OR Cytochrome c-type biogenesis protein CcmC, putative heme lyase for CcmE OR Hypothetical protein distantly related to putative heme lyase CcmC
H2O [cytosol] + ATP [cytosol] + Choline [extracellular] => ADP [cytosol] + Phosphate [cytosol] + H+ [cytosol] + Choline [cytosol] (rxn05159; conditional)
  requires: Glycine betaine/carnitine/choline ABC transporter, permease protein AND Osmotically activated L-carnitine/choline ABC transporter, substrate-binding protein OpuCC AND Choline transporter, permease protein AND Osmotically activated L-carnitine/choline ABC transporter, ATP-binding protein OpuCA AND Osmotically activated L-carnitine/choline ABC transporter, permease protein OpuCB AND Choline ABC transport system, permease protein OpuBB AND Choline ABC transport system, permease protein OpuBD AND Osmotically activated L-carnitine/choline ABC transporter, permease protein OpuCD AND Choline ABC transport system, choline-binding protein OpuBC AND Choline binding ABC transporter protein ChoX AND Choline ABC transporter, substrate-binding protein AND Choline ABC transporter ATP-binding protein AND Choline ABC transporter permease protein AND Choline ABC transport system, ATP-binding protein OpuBA
H2O [cytosol] + ATP [cytosol] + Carnitine [extracellular] => ADP [cytosol] + Phosphate [cytosol] + H+ [cytosol] + Carnitine [cytosol] (rxn05180; conditional)
  requires: (Osmotically activated L-carnitine/choline ABC transporter, substrate-binding protein OpuCC AND Osmotically activated L-carnitine/choline ABC transporter, ATP-binding protein OpuCA AND Osmotically activated L-carnitine/choline ABC transporter, permease protein OpuCD AND Osmotically activated L-carnitine/choline ABC transporter, permease protein OpuCB) OR (L-carnitine ABC transporter, permease protein AND L-carnitine ABC transporter, ATP-binding protein AND Glycine betaine/carnitine/choline ABC transporter, permease protein AND L-carnitine ABC transporter, substrate-binding protein CaiX)
H2O [cytosol] + ATP [cytosol] + Choline sulfate [extracellular] => ADP [cytosol] + Phosphate [cytosol] + H+ [cytosol] + Choline sulfate [cytosol] (rxn05184; conditional)
  requires: Choline ABC transport system, ATP-binding protein OpuBA AND Osmotically activated L-carnitine/choline ABC transporter, substrate-binding protein OpuCC AND Osmotically activated L-carnitine/choline ABC transporter, ATP-binding protein OpuCA AND Osmotically activated L-carnitine/choline ABC transporter, permease protein OpuCB AND Osmotically activated L-carnitine/choline ABC transporter, permease protein OpuCD
H2O [cytosol] + ATP [cytosol] + crotonobetaine [extracellular] => ADP [cytosol] + Phosphate [cytosol] + H+ [cytosol] + crotonobetaine [cytosol] (rxn05192; conditional)
  requires: Glycine betaine ABC transport system, permease protein OpuAB AND Glycine betaine ABC transport system, glycine betaine-binding protein OpuAC AND Glycine betaine ABC transport system, ATP-binding protein OpuAA (EC 3.6.3.32)
H2O [cytosol] + ATP [cytosol] + Butyro-betaine [extracellular] => ADP [cytosol] + Phosphate [cytosol] + H+ [cytosol] + Butyro-betaine [cytosol] (rxn05193; conditional)
  requires: Glycine betaine ABC transport system, permease protein OpuAB AND Glycine betaine ABC transport system, glycine betaine-binding protein OpuAC AND Glycine betaine ABC transport system, ATP-binding protein OpuAA (EC 3.6.3.32)
L-Glutamine [extracellular] + Na+ [extracellular] <=> L-Glutamine [cytosol] + Na+ [cytosol] (rxn05216; conditional)
  requires: Sodium/glutamine symporter glnT
H2O [cytosol] + ATP [cytosol] + ARSENOBETAINE [extracellular] => ADP [cytosol] + Phosphate [cytosol] + H+ [cytosol] + ARSENOBETAINE [cytosol] (rxn05504; conditional)
  requires: Glycine betaine ABC transport system, permease protein OpuAB AND Glycine betaine ABC transport system, glycine betaine-binding protein OpuAC AND Glycine betaine ABC transport system, ATP-binding protein OpuAA (EC 3.6.3.32)
H+ [extracellular] + ARSENOBETAINE [extracellular] <=> H+ [cytosol] + ARSENOBETAINE [cytosol] (rxn05505; conditional)
  requires: Glycine betaine transporter OpuD